a [glutaredoxin]-glutathione disulfide (cpd48749) in ModelSEED biochemistry

formula C20H30N8O10R4S3, charge 0; SMILES *NC(=O)C(CS)NC(=O)C(*)NC(=O)C(*)NC(=O)C(CSSC[C@H](NC(=O)CC[C@H]([NH3+])C(=O)[O-])C(=O)NCC(=O)[O-])[NH2+]*

MetaCyc Grx-GSH-dithiol

Formed in:
- H+ + Red-Glutaredoxins + S-glutathionyl-thiarsahydroxy-[arsenate reductase] <=> H2O + S-arsorososulfanethiol-[arsenate reductase] + a [glutaredoxin]-glutathione disulfide (rxn58205)
- GSH + H+ + Arsenate + Red-Glutaredoxins <=> H2O + Arsenite + a [glutaredoxin]-glutathione disulfide (rxn58289)